Protein: lkb1
Species: Dictyostelium discoideum
Database: Gene Ontology annotations (dictyBase)
Regulator gene: DDB_G0279629, CAMKL family protein kinase

Activated targets (1):
- snfA (Q54YF2), AMP-activated protein kinase alpha subunit: target of protein kinase activator activity, mutant phenotype, during or as part of cellular response to osmotic stress, PMID 22020250

Targets with no stated sign (1):
- gskA (P51136), GSK family protein kinase: target of protein kinase regulator activity, mutant phenotype, during or as part of cellular response to cAMP, PMID 22020250
